A KEGG ortholog group

Functional classification:
- KEGG Orthology (KO) > Not Included in Pathway or Brite > Unclassified: metabolism > Enzymes with EC numbers
- Enzymes > 1. Oxidoreductases > 1.5  Acting on the CH-NH group of donors > 1.5.98  With other, known, physiological acceptors > 1.5.98.3  coenzyme F420:methanophenazine dehydrogenase

Name of this ortholog: F420H2 dehydrogenase subunit M
KEGG ortholog K22168
Symbol: fpoM
EC: 1.5.98.3

Cross-references:
- COG: COG1008
- TC: 3.D.9.1

References:
- Baumer S et al. The F420H2 dehydrogenase from Methanosarcina mazei is a Redox-driven proton pump closely related to NADH dehydrogenases. J Biol Chem 275:17968-73 (2000) doi:10.1074/jbc.M000650200
